Possible Homo sapiens genes, matched automatically to the figure's text: MTOR, SIRT1, TLR4, NLRP3, BAX

Caption: Schematic illustration summarizing the molecular mechanisms underlying cyclophosphamide-induced ovarian injury and the protective strategies of various pharmacological and natural agents. The illustration demonstrates how the specified agents provide their protective effects by targeting critical pathogenic pathways associated with cyclophosphamide-induced ovarian damage
Paper: Molecular mechanisms underlying cyclophosphamide-induced ovarian injury and protective strategies. Ehab E. Sharata, et al. Naunyn Schmiedebergs Arch Pharmacol. 2025 Sep 12;399(2). PMC12901320, F0
Pathway figure: Schematic illustration summarizing the molecular mechanisms underlying cyclophosphamide-induced ovarian injury and the protective strategies of various pharmacological and natural agents
